The Glycoslyphosphatidylinositol (GPI) Membrane Anchoring Protein GWT1 (GWT1) Family (TC 9.B.315)

Transporter Classification Database family. Class 9: Incompletely Characterized Transport Systems; subclass 9.B: Putative transport proteins. 6 transport systems.

9.B.315.1.1  GWT1 protein of 493 aas and 13 TMSs, an acyl transferase.
  Example: GWT1 protein of Entamoeba histolytica
  Protein: C4M4K5 - Uncharacterized protein - Entamoeba histolytica - 13 TMS

9.B.315.1.2  Phosphatidylinositol-glycan biosynthesis class W protein of 468 aas and 13 TMSs. Probably catalyzes acyl transfer and is involved in the pathway for glycosylphosphatidylinositol-anchor biosynthesis.
  Example: GWT1 of Ceratitis capitata (Mediterranean fruit fly) (Tephritis capitata)
  Protein: W8B4T0 - Phosphatidylinositol-glycan biosynthesis class W protein - Ceratitis capitata (Mediterranean fruit fly) - 13 TMS - Endoplasmic reticulum membrane / Multi-pass membrane protein

9.B.315.1.3  Phosphatidylinositol glycan W protein of 558 aas and 8 TMSs, PigW.
  Example: PigW of Toxoplasma gondii
  Protein: Q68V05 - Phosphatidylinositol glycan W - Toxoplasma gondii - 7 TMS

9.B.315.1.4  Phosphatidylinositol-glycan biosynthesis class W protein of 492 aas and 13 TMSs, PigW.
  Example: PigW of Dictyostelium discoideum (Slime mold)
  Protein: pigw (Q54MC0) - Phosphatidylinositol-glycan biosynthesis class W protein - Dictyostelium discoideum (Social amoeba) - 13 TMS - Endoplasmic reticulum membrane / Multi-pass membrane protein

9.B.315.1.5  GPI-anchored wall transfer protein 1 of 490 aas and 13 TMSs, GWT1. (See family description for more details.)
  Example: GWT1 of Saccharomyces cerevisiae (Baker's yeast)
  Protein: GWT1 (P47026) - GPI-anchored wall transfer protein 1 - Saccharomyces cerevisiae (strain ATCC 204508 / S288c) (Baker's yeast) - 13 TMS - Endoplasmic reticulum membrane / Multi-pass membrane protein

9.B.315.1.6  Uncharacterized protein of 716 aas and 10 - 13 TMSs.
  Example: UP of Cyclospora cayetanensis
  Protein: OEH80241.1 - hypothetical protein cyc_03664 - Cyclospora cayetanensis - 10 TMS